MNXR95353: Acyl-CoA: diacylglycerol acyltransferase (18:1(9Z))

Reaction: 1,2-Diacyl-sn-glycerol (1-(9Z)-octadecenoyl,2-(11Z)-octadecenoyl, 18:1(9Z)/18:1(11Z)) + (9Z)-octadecenoyl-coa = CoA + TG(18:1(9Z)/18:1(11Z)/18:1(9Z))[iso3]
Not balanced or not checked.

The same reaction in each source database:
- BiGG ACOADAGAT1819Z18111Z1819Z (Acyl-CoA: diacylglycerol acyltransferase (18:1(9Z))): Coenzyme A + Triacylglycerol (18:1(9Z)/18:1(11Z)/18:1(9Z)) = 1,2-Diacyl-sn-glycerol (1-(9Z)-octadecenoyl,2-(11Z)-octadecenoyl, 18:1(9Z)/18:1(11Z)) + (9Z)-octadecenoyl-coa
